Pathway figure: The metabolic pathway networks of particularly significant potential biomarkers for the therapeutic effect of p-b4 on MSU crystal-induced GA rats
Paper: LC-MS Analysis of Serum for the Metabolomic Investigation of the Effects of Pulchinenoside b4 Administration in Monosodium Urate Crystal-Induced Gouty Arthritis Rat Model. Shang Lyu, et al. Molecules. 2019 Sep;24(17):3161. PMC6749452, Figure 8
Candidate Homo sapiens genes, from OCR of the figure and alias matching: ALOX5, LCAT, LTA4H, LTC4S, KDSR

Caption: The metabolic pathway networks of particularly significant potential biomarkers for the therapeutic effect of p-b4 on MSU crystal-induced GA rats. The word in blue ovals means enzyme according to KEGG pathway database; the word in red and green rectangles means the sampling time of serum; red indicates an up-regulation of metabolites and green indicates a down-regulation of metabolites (GA model group VS P-b4 group); * means p < 0.05, ** means p < 0.01.
